Pathway figure: Carotenoids from Marine Microalgae as Antimelanoma Agents
Paper: Carotenoids from Marine Microalgae as Antimelanoma Agents. Christiane Adrielly Alves Ferraz, et al. Mar Drugs. 2022 Oct;20(10):618. PMC9604797, F10
Candidate Mus musculus genes, from OCR of the figure and alias matching: oh, fa, fc

Caption: Structural diversity and major biosynthetic pathways of carotenoids found in microalgae. 1a, b, c: LCYB/CrtL-b, CruA and CruP (lycopene β-cyclase); 2a, b c: CrtR, CHYB/CrtZ, CYP97A (carotene β-hydroxylase); 3a, b: BKT/CrtW, CrtO (carotene β-ketolase); 4: ZEP (zeaxanthin epoxidase); 5: VDE (violaxanthin de-epoxidase); 6: NSY (neoxanthin synthase); ?: metabolic pathway unknown or not completely elucidated. Adapted from [].
